KDM4B: pathway-derived functional interactions
Reactome functional interaction network. Organism: Homo sapiens.

KDM4B acts on [catalysis, shared input] RPS27A, SUMO1, UBA52, UBB, UBC, UBE2I.
KDM4B is acted on by [expression control] FOS, GTF2B, PBX3.
KDM4B is functionally linked, without direction, to [same complex, shared input] ATM, ESR1, H2AX, H3-3A, H3-4, H3C1, H3C15, H4C1, HERC2, KAT5, MDC1, MRE11, NBN, NSD2, PIAS4, RAD50, RNF168, RNF8, UBE2N, UBE2V2.